Causal activity model. Organism: Mus musculus.

1. activity of Gm13030 [mutant phenotype: PMID 31436535]
   happens during: estrous cycle phase [PMID 31436535]
   occurs in: oviduct [PMID 31436535]
   is causally upstream of or within gene expression [mutant phenotype: PMID 31436535]
2. activity of Gm13030 [direct assay: PMID 31436535]
   occurs in: oviduct [PMID 31436535]

Gene products: Gm13030

Model: Gm13030 mouse PMID:31436535